Pathway figure: Representative scheme illustrating regulatory mechanisms of PTEN in BMSCs
Paper: Therapeutic role of PTEN in tissue regeneration for management of neurological disorders: stem cell behaviors to an in-depth review. Yue Li, et al. Cell Death Dis. 2024 Apr;15(4). PMC11021430, F5
Automatic matches of the figure's words to Homo sapiens gene names (unchecked): IGF1, PTEN, DLL3, DLL1, DLL4, DLK1, DLK2, MDM2, MTOR, APC, GSK3B, ATR, ATM, HEY1, MAF

Caption: Left, PTEN activation mediates anti-osteogenic differentiation by inhibiting AKT/GSK3β/β-catenin signaling pathway. Right, PTEN regulates the DNA damage response, oxidative stress, cell proliferation and survival in BMSCs. DLL human delta-like protein, DLK delta-like 1 homologue, LC3 microtubule-associated protein, RTK receptor tyrosine kinase
